Zymomonas mobilis ZM4 (BioModels BIOMD0000001088): Ubiquinone and other terpenoid-quinone biosynthesis
Organism: Zymomonas mobilis
3 reactions and 3 genes.
The model assigns no subsystems; reactions are grouped by the KEGG pathway of their KEGG reaction, so a group may be only a fragment of its pathway.

1. aspartate aminotransferase  or aromatic-amino-acid transaminase, EC 2.6.1.1, 2.6.1.57
   2-Oxoglutarate; Oxoglutaric acid; 2-Ketoglutaric acid; alpha-Ketoglutaric acid + L-Tyrosine; (S)-3-(p-Hydroxyphenyl)alanine; (S)-2-Amino-3-(p-hydroxyphenyl)propionic acid; Tyrosine ⇌ L-Glutamate; L-Glutamic acid; L-Glutaminic acid; Glutamate + 3-(4-Hydroxyphenyl)pyruvate; 4-Hydroxyphenylpyruvate; p-Hydroxyphenylpyruvic acid  (cytoplasm)
   Genes: Q5NQN8 or Q5NNZ9

2. demethylmenaquinone methyltransferase, EC 2.1.1.163
   S-Adenosyl-L-methionine; S-Adenosylmethionine; AdoMet; SAM + 2-Demethylmenaquinone → S-Adenosyl-L-homocysteine; S-Adenosylhomocysteine + H+;Hydron + Menaquinone; Vitamin K2  (cytoplasm)
   Genes: Q9X3X2

3. Isochorismate Synthase, EC 5.4.4.2
   2 H+;Hydron + Chorismate; Chorismic acid; (3R,4R)-3-[(1-Carboxyethenyl)oxy]-4-hydroxycyclohexa-1,5-diene-1-carboxylate → Isochorismate; Isochorismic acid  (cytoplasm)

Genes: Q5NQN8, Q5NNZ9, Q9X3X2